Curated chemical-gene interactions, Comparative Toxicogenomics Database
Organism: Chrysemys picta

Interactions in context:
- the compound inhibits the reaction [[6-fluorotestosterone co-treated with Norgestrel] binds to and results in increased activity of AR protein] (PMID 33049310)

Compound: Propanil (MeSH D011411)
